Text mining of the figure suggests these Homo sapiens genes: NOTCH1, MIR367, RBL2, CDKN1A, TIAM1, SHH, ELK1, TPM4, KLF5, BDNF, NOTCH3, SRGAP1, SSH2, ADD3, APC, SMO, GLI2

Caption: The function and targets of miRNAs in different cell types of developing mouse lungs. (A) miR-34/449 promotes ciliogenesis by targeting Notch1, δ-like 1 (Dll1), and centriolar coiled coil protein 110 (Cp110). (B) Highly expressed in epithelium of early developing lungs, miR-17 and miR-302/367 promote proliferation by suppressing retinoblastoma-like (Rbl) 2 and cyclin-dependent kinase inhibitor 1A (Cdkn1a); miR-302/267 also regulates cell polarity by targeting T-cell lymphoma invasion and metastasis 1 (Tiam1) and platelet-activating factor acetylhydrolase 1b, regulatory subunit 1 (Lis1 or Pafah1b1). (C) Sonic Hedgehog (Shh) up-regulates expression of brain-derived neurotrophic factor (Bdnf) and Notch3 by suppressing miR-206, resulting in increased smooth muscle cell (SMC) proliferation and innervation; miR-145/143 promotes SMC differentiation by down-regulating Klf4 and many other genes associated with synthetic phenotype. (D) miR-142-3p and miR-326 regulate mesenchymal cell proliferation and differentiation by modulating wingless-type MMTV integration site family and Shh pathways, respectively.
Paper: The Roles of MicroRNAs and Protein Components of the MicroRNA Pathway in Lung Development and Diseases. Leah Cushing, et al. Am J Respir Cell Mol Biol. 2015 Apr;52(4):397-408. PMC4491123, F2
Pathway figure: Targets of miRNAs in different cell types of developing mouse lungs
